eupenifeldin biosynthetic gene cluster (FunBGCs FBGC00140)

Organism: Phoma sp. CGMCC XZ068
Core enzymes: NR-PKS, TC (AsR6)

Genes, in cluster order
- eupC (QCO93106.1; 313 aa, -): 2OG-Fe(II)-dependent dioxygenase EupC
- eupG (QCO93107.1; 278 aa, -): short-chain dehydrogenase/reductase EupG
- eupM (QCO93108.1; 488 aa, -): major facilitator superfamily transporter EupM
- eupB (QCO93109.1; 453 aa, -): FAD-dependent monooxygenase EupB
- eupA (QCO93110.1; 2682 aa, +): polyketide synthase EupA
- eupF (QCO93111.1; 352 aa, -): Diels-Alderase EupF
- eupE (QCO93112.1; 379 aa, +): terpene synthase EupE
- eupR (QCO93113.1; 661 aa, -): transcription factor EupR
- eupH (QCO93114.1; 430 aa, +): FAD-dependent monooxygenase EupH
- eupD (QCO93115.1; 557 aa, +): cytochrome P450 monooxygenase EupD
- eupT (QCO93116.1; 1430 aa, -): ABC transporter EupT

References: PMID 30980906, doi:10.1016/j.fgb.2019.04.004